4-hydroxy-tetrahydrodipicolinate reductase
Rhea reaction RHEA:35331 (part 2 of 3)

- Dinoroseobacter shibae (strain DSM 16493 / NCIMB 14021 / DFL 12): dapB, 4-hydroxy-tetrahydrodipicolinate reductase (A8LL24; by sequence model)
- Ectopseudomonas mendocina (strain ymp) (Pseudomonas mendocina): dapB, 4-hydroxy-tetrahydrodipicolinate reductase (A4XYF4; by sequence model)
- Edwardsiella ictaluri (strain 93-146): dapB, 4-hydroxy-tetrahydrodipicolinate reductase (C5B7N2; by sequence model)
- Ehrlichia canis (strain Jake): dapB, 4-hydroxy-tetrahydrodipicolinate reductase (Q3YRP2; by sequence model)
- Ehrlichia chaffeensis (strain ATCC CRL-10679 / Arkansas): dapB, 4-hydroxy-tetrahydrodipicolinate reductase (Q2GH22; by sequence model)
- Ehrlichia ruminantium (strain Gardel): dapB, 4-hydroxy-tetrahydrodipicolinate reductase (Q5FFT0; by sequence model)
- Ehrlichia ruminantium (strain Welgevonden): dapB, 4-hydroxy-tetrahydrodipicolinate reductase (Q5HAV4; by sequence model)
- Enterobacter sp. (strain 638): dapB, 4-hydroxy-tetrahydrodipicolinate reductase (A4W6E7; by sequence model)
- Enterococcus faecalis (strain ATCC 700802 / V583): dapB, 4-hydroxy-tetrahydrodipicolinate reductase (Q834S6; by sequence model)
- Erwinia tasmaniensis (strain DSM 17950 / CFBP 7177 / CIP 109463 / NCPPB 4357 / Et1/99): dapB, 4-hydroxy-tetrahydrodipicolinate reductase (B2VH06; by sequence model)
- Escherichia coli (strain 55989 / EAEC): dapB, 4-hydroxy-tetrahydrodipicolinate reductase (B7L4F3; by sequence model)
- Escherichia coli (strain ATCC 8739 / DSM 1576 / NBRC 3972 / NCIMB 8545 / WDCM 00012 / Crooks): dapB, 4-hydroxy-tetrahydrodipicolinate reductase (B1IRE5; by sequence model)
- Escherichia coli (strain K12 / DH10B): dapB, 4-hydroxy-tetrahydrodipicolinate reductase (B1XBF6; by sequence model)
- Escherichia coli (strain K12 / MC4100 / BW2952): dapB, 4-hydroxy-tetrahydrodipicolinate reductase (C4ZPV7; by sequence model)
- Escherichia coli (strain SE11): dapB, 4-hydroxy-tetrahydrodipicolinate reductase (B6HYX9; by sequence model)
- Escherichia coli (strain SMS-3-5 / SECEC): dapB, 4-hydroxy-tetrahydrodipicolinate reductase (B1LFW1; by sequence model)
- Escherichia coli (strain UTI89 / UPEC): dapB, 4-hydroxy-tetrahydrodipicolinate reductase (Q1RGH0; by sequence model)
- Escherichia coli O127:H6 (strain E2348/69 / EPEC): dapB, 4-hydroxy-tetrahydrodipicolinate reductase (B7UI76; by sequence model)
- Escherichia coli O139:H28 (strain E24377A / ETEC): dapB, 4-hydroxy-tetrahydrodipicolinate reductase (A7ZHC0; by sequence model)
- Escherichia coli O157:H7: dapB, 4-hydroxy-tetrahydrodipicolinate reductase (P58209; by sequence model)
- Escherichia coli O157:H7 (strain EC4115 / EHEC): dapB, 4-hydroxy-tetrahydrodipicolinate reductase (B5YYC3; by sequence model)
- Escherichia coli O17:K52:H18 (strain UMN026 / ExPEC): dapB, 4-hydroxy-tetrahydrodipicolinate reductase (B7N7Q5; by sequence model)
- Escherichia coli O1:K1 / APEC: dapB, 4-hydroxy-tetrahydrodipicolinate reductase (A1A780; by sequence model)
- Escherichia coli O45:K1 (strain S88 / ExPEC): dapB, 4-hydroxy-tetrahydrodipicolinate reductase (B7MAF2; by sequence model)
- Escherichia coli O6:H1 (strain CFT073 / ATCC 700928 / UPEC): dapB, 4-hydroxy-tetrahydrodipicolinate reductase (Q8FLB4; by sequence model)
- Escherichia coli O6:K15:H31 (strain 536 / UPEC): dapB, 4-hydroxy-tetrahydrodipicolinate reductase (Q0TLW0; by sequence model)
- Escherichia coli O7:K1 (strain IAI39 / ExPEC): dapB, 4-hydroxy-tetrahydrodipicolinate reductase (B7NHD5; by sequence model)
- Escherichia coli O8 (strain IAI1): dapB, 4-hydroxy-tetrahydrodipicolinate reductase (B7M0C7; by sequence model)
- Escherichia coli O81 (strain ED1a): dapB, 4-hydroxy-tetrahydrodipicolinate reductase (B7MNN7; by sequence model)
- Escherichia coli O9:H4 (strain HS): dapB, 4-hydroxy-tetrahydrodipicolinate reductase (A7ZVX9; by sequence model)
- Escherichia fergusonii (strain ATCC 35469 / DSM 13698 / CCUG 18766 / IAM 14443 / JCM 21226 / LMG 7866 / NBRC 102419 / NCTC 12128 / CDC 0568-73): dapB, 4-hydroxy-tetrahydrodipicolinate reductase (B7LWM1; by sequence model)
- Exiguobacterium artemiae (strain DSM 17290 / CCUG 55495 / CIP 109462 / JCM 13490 / 255-15) (Exiguobacterium sibiricum): dapB, 4-hydroxy-tetrahydrodipicolinate reductase (B1YJ40; by sequence model)
- Exiguobacterium sp. (strain ATCC BAA-1283 / AT1b): dapB, 4-hydroxy-tetrahydrodipicolinate reductase (C4L2D3; by sequence model)
- Geobacillus kaustophilus (strain HTA426): dapB, 4-hydroxy-tetrahydrodipicolinate reductase (Q5KXW6; by sequence model)
- Geobacillus thermodenitrificans (strain NG80-2): dapB, 4-hydroxy-tetrahydrodipicolinate reductase (A4IQ67; by sequence model)
- Geobacter metallireducens (strain ATCC 53774 / DSM 7210 / GS-15): dapB, 4-hydroxy-tetrahydrodipicolinate reductase (Q39Z66; by sequence model)
- Geobacter sp. (strain M21): dapB, 4-hydroxy-tetrahydrodipicolinate reductase (C6E9Q8; by sequence model)
- Geobacter sulfurreducens (strain ATCC 51573 / DSM 12127 / PCA): dapB, 4-hydroxy-tetrahydrodipicolinate reductase (Q74GT5; by sequence model)
- Geotalea daltonii (strain DSM 22248 / JCM 15807 / FRC-32) (Geobacter daltonii): dapB, 4-hydroxy-tetrahydrodipicolinate reductase (B9M381; by sequence model)
- Geotalea uraniireducens (strain Rf4) (Geobacter uraniireducens): dapB, 4-hydroxy-tetrahydrodipicolinate reductase (A5GD90; by sequence model)
- Gillisella ampelina (strain ATCC BAA-846 / DSM 112012 / S4) (Agrobacterium vitis): dapB, 4-hydroxy-tetrahydrodipicolinate reductase (B9JYQ3; by sequence model)
- Glaesserella parasuis serovar 5 (strain SH0165) (Haemophilus parasuis): dapB, 4-hydroxy-tetrahydrodipicolinate reductase (B8F8Q1; by sequence model)
- Gloeobacter violaceus (strain ATCC 29082 / PCC 7421): dapB, 4-hydroxy-tetrahydrodipicolinate reductase (Q7NLC0; by sequence model)
- Gloeothece citriformis (strain PCC 7424) (Cyanothece sp. (strain PCC 7424)): dapB, 4-hydroxy-tetrahydrodipicolinate reductase (B7KBV6; by sequence model)
- Gluconacetobacter diazotrophicus (strain ATCC 49037 / DSM 5601 / CCUG 37298 / CIP 103539 / LMG 7603 / PAl5): dapB, 4-hydroxy-tetrahydrodipicolinate reductase (A9HE99; by sequence model)
- Gluconobacter oxydans (strain 621H) (Gluconobacter suboxydans): dapB, 4-hydroxy-tetrahydrodipicolinate reductase (Q5FSK8; by sequence model)
- Granulibacter bethesdensis (strain ATCC BAA-1260 / CGDNIH1): dapB, 4-hydroxy-tetrahydrodipicolinate reductase (Q0BPE6; by sequence model)
- Haemophilus ducreyi (strain 35000HP / ATCC 700724): dapB, 4-hydroxy-tetrahydrodipicolinate reductase (Q7VLM6; by sequence model)
- Haemophilus influenzae (strain 86-028NP): dapB, 4-hydroxy-tetrahydrodipicolinate reductase (Q4QKM7; by sequence model)
- Haemophilus influenzae (strain ATCC 51907 / DSM 11121 / KW20 / Rd): dapB, 4-hydroxy-tetrahydrodipicolinate reductase (P45153; by sequence model)
- Haemophilus influenzae (strain PittEE): dapB, 4-hydroxy-tetrahydrodipicolinate reductase (A5UCB3; by sequence model)
- Haemophilus influenzae (strain PittGG): dapB, 4-hydroxy-tetrahydrodipicolinate reductase (A5UF10; by sequence model)
- Hahella chejuensis (strain KCTC 2396): dapB, 4-hydroxy-tetrahydrodipicolinate reductase (Q2SMM6; by sequence model)
- Halalkalibacterium halodurans (strain ATCC BAA-125 / DSM 18197 / FERM 7344 / JCM 9153 / C-125) (Bacillus halodurans): dapB, 4-hydroxy-tetrahydrodipicolinate reductase (Q9KC93; by sequence model)
- Haloarcula marismortui (strain ATCC 43049 / DSM 3752 / JCM 8966 / VKM B-1809) (Halobacterium marismortui): dapB, 4-hydroxy-tetrahydrodipicolinate reductase (Q5V5D5; by sequence model)
- Halorhodospira halophila (strain DSM 244 / SL1) (Ectothiorhodospira halophila (strain DSM 244 / SL1)): dapB, 4-hydroxy-tetrahydrodipicolinate reductase (A1WX29; by sequence model)
- Helicobacter acinonychis (strain Sheeba): dapB, 4-hydroxy-tetrahydrodipicolinate reductase (Q17XF1; by sequence model)
- Helicobacter hepaticus (strain ATCC 51449 / 3B1): dapB, 4-hydroxy-tetrahydrodipicolinate reductase (Q7VIW7; by sequence model)
- Helicobacter pylori (strain ATCC 700392 / 26695) (Campylobacter pylori): dapB, 4-hydroxy-tetrahydrodipicolinate reductase (P94844; by sequence model)
- Helicobacter pylori (strain DSM 105292 / G27): dapB, 4-hydroxy-tetrahydrodipicolinate reductase (B5Z6N2; by sequence model)
- Helicobacter pylori (strain HPAG1): dapB, 4-hydroxy-tetrahydrodipicolinate reductase (Q1CU21; by sequence model)
- Helicobacter pylori (strain J99 / ATCC 700824) (Campylobacter pylori J99): dapB, 4-hydroxy-tetrahydrodipicolinate reductase (Q9ZLW6; by sequence model)
- Helicobacter pylori (strain P12): dapB, 4-hydroxy-tetrahydrodipicolinate reductase (B6JL92; by sequence model)
- Helicobacter pylori (strain Shi470): dapB, 4-hydroxy-tetrahydrodipicolinate reductase (B2UTX8; by sequence model)
- Herminiimonas arsenicoxydans: dapB, 4-hydroxy-tetrahydrodipicolinate reductase (A4G8E2; by sequence model)
- Histophilus somni (strain 129Pt) (Haemophilus somnus): dapB, 4-hydroxy-tetrahydrodipicolinate reductase (Q0I3N1; by sequence model)
- Histophilus somni (strain 2336) (Haemophilus somnus): dapB, 4-hydroxy-tetrahydrodipicolinate reductase (B0UU27; by sequence model)
- Idiomarina loihiensis (strain ATCC BAA-735 / DSM 15497 / L2-TR): dapB, 4-hydroxy-tetrahydrodipicolinate reductase (Q5QXL5; by sequence model)
- Janthinobacterium sp. (strain Marseille) (Minibacterium massiliensis): dapB, 4-hydroxy-tetrahydrodipicolinate reductase (A6T235; by sequence model)
- Klebsiella pneumoniae: dapB, 4-hydroxy-tetrahydrodipicolinate reductase (P45415)
- Klebsiella pneumoniae subsp. pneumoniae (strain ATCC 700721 / MGH 78578): dapB, 4-hydroxy-tetrahydrodipicolinate reductase (A6T4H8; by sequence model)
- Klebsiella variicola (strain 342) (Klebsiella pneumoniae): dapB, 4-hydroxy-tetrahydrodipicolinate reductase (B5Y210; by sequence model)
- Lactiplantibacillus plantarum (strain ATCC BAA-793 / NCIMB 8826 / WCFS1) (Lactobacillus plantarum): dapB, 4-hydroxy-tetrahydrodipicolinate reductase (Q88W01; by sequence model)
- Lactobacillus acidophilus (strain ATCC 700396 / NCK56 / N2 / NCFM): dapB, 4-hydroxy-tetrahydrodipicolinate reductase (Q5FKQ8; by sequence model)
- Lactobacillus helveticus (strain DPC 4571): dapB, 4-hydroxy-tetrahydrodipicolinate reductase (A8YUT4; by sequence model)
- Lactococcus lactis subsp. cremoris (strain MG1363): dapB, 4-hydroxy-tetrahydrodipicolinate reductase (A2RJS9; by sequence model)
- Lactococcus lactis subsp. cremoris (strain SK11): dapB, 4-hydroxy-tetrahydrodipicolinate reductase (Q02Y20; by sequence model)
- Lactococcus lactis subsp. lactis (strain IL1403) (Streptococcus lactis): dapB, 4-hydroxy-tetrahydrodipicolinate reductase (Q9CFC0; by sequence model)
- Laribacter hongkongensis (strain HLHK9): dapB, 4-hydroxy-tetrahydrodipicolinate reductase (C1D7H9; by sequence model)
- Lawsonia intracellularis (strain PHE/MN1-00): dapB, 4-hydroxy-tetrahydrodipicolinate reductase (Q1MRS7; by sequence model)
- Legionella pneumophila (strain Corby): dapB, 4-hydroxy-tetrahydrodipicolinate reductase (A5I9V1; by sequence model)
- Legionella pneumophila (strain Lens): dapB, 4-hydroxy-tetrahydrodipicolinate reductase (Q5X090; by sequence model)
- Legionella pneumophila (strain Paris): dapB, 4-hydroxy-tetrahydrodipicolinate reductase (Q5X8U7; by sequence model)
- Legionella pneumophila subsp. pneumophila (strain Philadelphia 1 / ATCC 33152 / DSM 7513): dapB, 4-hydroxy-tetrahydrodipicolinate reductase (Q5ZZ80; by sequence model)
- Leptospira borgpetersenii serovar Hardjo-bovis (strain JB197): dapB, 4-hydroxy-tetrahydrodipicolinate reductase (Q04U79; by sequence model)
- Leptospira borgpetersenii serovar Hardjo-bovis (strain L550): dapB, 4-hydroxy-tetrahydrodipicolinate reductase (Q053P2; by sequence model)
- Leptospira interrogans serogroup Icterohaemorrhagiae serovar Lai (strain 56601): dapB, 4-hydroxy-tetrahydrodipicolinate reductase (Q8F133; by sequence model)
- Leptospira interrogans serogroup Icterohaemorrhagiae serovar copenhageni (strain Fiocruz L1-130): dapB, 4-hydroxy-tetrahydrodipicolinate reductase (Q72U21; by sequence model)
- Ligilactobacillus salivarius (strain UCC118) (Lactobacillus salivarius): dapB, 4-hydroxy-tetrahydrodipicolinate reductase (Q1WU20; by sequence model)
- Limosilactobacillus fermentum (strain NBRC 3956 / LMG 18251) (Lactobacillus fermentum): dapB, 4-hydroxy-tetrahydrodipicolinate reductase (B2GC12; by sequence model)
- Listeria innocua serovar 6a (strain ATCC BAA-680 / CLIP 11262): dapB, 4-hydroxy-tetrahydrodipicolinate reductase (Q92AA1; by sequence model)
- Listeria monocytogenes serotype 4a (strain HCC23): dapB, 4-hydroxy-tetrahydrodipicolinate reductase (B8DC19; by sequence model)
- Listeria monocytogenes serotype 4b (strain CLIP80459): dapB, 4-hydroxy-tetrahydrodipicolinate reductase (C1KWK7; by sequence model)
- Listeria monocytogenes serotype 4b (strain F2365): dapB, 4-hydroxy-tetrahydrodipicolinate reductase (Q71YA8; by sequence model)
- Listeria monocytogenes serovar 1/2a (strain ATCC BAA-679 / EGD-e): dapB, 4-hydroxy-tetrahydrodipicolinate reductase (Q8Y5Z6; by sequence model)
- Listeria welshimeri serovar 6b (strain ATCC 35897 / DSM 20650 / CCUG 15529 / CIP 8149 / NCTC 11857 / SLCC 5334 / V8): dapB, 4-hydroxy-tetrahydrodipicolinate reductase (A0AK12; by sequence model)
- Lysinibacillus sphaericus (strain C3-41): dapB, 4-hydroxy-tetrahydrodipicolinate reductase (B1HTF0; by sequence model)
- Magnetococcus marinus (strain ATCC BAA-1437 / JCM 17883 / MC-1): dapB, 4-hydroxy-tetrahydrodipicolinate reductase (A0L4Z4; by sequence model)
- Mannheimia succiniciproducens (strain KCTC 0769BP / MBEL55E): dapB, 4-hydroxy-tetrahydrodipicolinate reductase (Q65TY2; by sequence model)
- Maridesulfovibrio salexigens (strain ATCC 14822 / DSM 2638 / NCIMB 8403 / VKM B-1763) (Desulfovibrio salexigens): dapB, 4-hydroxy-tetrahydrodipicolinate reductase (C6BTW9; by sequence model)
- Mastigocladus laminosus (Fischerella sp.): dapB, 4-hydroxy-tetrahydrodipicolinate reductase (Q9S3W8; by sequence model)
- Mesorhizobium japonicum (strain LMG 29417 / CECT 9101 / MAFF 303099) (Mesorhizobium loti (strain MAFF 303099)): dapB1, 4-hydroxy-tetrahydrodipicolinate reductase 1 (P58210; by sequence model); dapB2, 4-hydroxy-tetrahydrodipicolinate reductase 2 (P58211; by sequence model)
- Methanobrevibacter smithii (strain ATCC 35061 / DSM 861 / OCM 144 / PS): dapB, 4-hydroxy-tetrahydrodipicolinate reductase (A5ULF7; by sequence model)
- Methanocaldococcus jannaschii (strain ATCC 43067 / DSM 2661 / JAL-1 / JCM 10045 / NBRC 100440) (Methanococcus jannaschii): dapB, 4-hydroxy-tetrahydrodipicolinate reductase (Q57865; by sequence model)
- Methanococcoides burtonii (strain DSM 6242 / NBRC 107633 / OCM 468 / ACE-M): dapB, 4-hydroxy-tetrahydrodipicolinate reductase (Q12ZG1; by sequence model)
- Methanococcus aeolicus (strain ATCC BAA-1280 / DSM 17508 / OCM 812 / Nankai-3): dapB, 4-hydroxy-tetrahydrodipicolinate reductase (A6UUT2; by sequence model)
- Methanococcus maripaludis (strain C5 / ATCC BAA-1333): dapB, 4-hydroxy-tetrahydrodipicolinate reductase (A4FXV6; by sequence model)
- Methanococcus maripaludis (strain C6 / ATCC BAA-1332): dapB, 4-hydroxy-tetrahydrodipicolinate reductase (A9AB21; by sequence model)
- Methanococcus maripaludis (strain C7 / ATCC BAA-1331): dapB, 4-hydroxy-tetrahydrodipicolinate reductase (A6VFL4; by sequence model)
- Methanococcus maripaludis (strain DSM 14266 / JCM 13030 / NBRC 101832 / S2 / LL): dapB, 4-hydroxy-tetrahydrodipicolinate reductase (Q6LYR5; by sequence model)
- Methanococcus vannielii (strain ATCC 35089 / DSM 1224 / JCM 13029 / OCM 148 / SB): dapB, 4-hydroxy-tetrahydrodipicolinate reductase (A6UNQ4; by sequence model)
- Methanocorpusculum labreanum (strain ATCC 43576 / DSM 4855 / Z): dapB, 4-hydroxy-tetrahydrodipicolinate reductase (A2SQU7; by sequence model)
- Methanoculleus marisnigri (strain ATCC 35101 / DSM 1498 / JR1): dapB, 4-hydroxy-tetrahydrodipicolinate reductase (A3CVI6; by sequence model)
- Methanopyrus kandleri (strain AV19 / DSM 6324 / JCM 9639 / NBRC 100938): dapB, 4-hydroxy-tetrahydrodipicolinate reductase (Q8TVG7; by sequence model)
- Methanoregula boonei (strain DSM 21154 / JCM 14090 / 6A8): dapB, 4-hydroxy-tetrahydrodipicolinate reductase (A7I854; by sequence model)
- Methanosarcina acetivorans (strain ATCC 35395 / DSM 2834 / JCM 12185 / C2A): dapB, 4-hydroxy-tetrahydrodipicolinate reductase (Q8THP0; by sequence model)
- Methanosarcina barkeri (strain Fusaro / DSM 804): dapB, 4-hydroxy-tetrahydrodipicolinate reductase (Q46DC3; by sequence model)
- Methanosarcina mazei (strain ATCC BAA-159 / DSM 3647 / Goe1 / Go1 / JCM 11833 / OCM 88) (Methanosarcina frisia): dapB, 4-hydroxy-tetrahydrodipicolinate reductase (Q8PXL6; by sequence model)
- Methanosphaera stadtmanae (strain ATCC 43021 / DSM 3091 / JCM 11832 / MCB-3): dapB, 4-hydroxy-tetrahydrodipicolinate reductase (Q2NHW0; by sequence model)
- Methanospirillum hungatei JF-1 (strain ATCC 27890 / DSM 864 / NBRC 100397 / JF-1): dapB, 4-hydroxy-tetrahydrodipicolinate reductase (Q2FNQ9; by sequence model)
- Methanothermobacter thermautotrophicus (strain ATCC 29096 / DSM 1053 / JCM 10044 / NBRC 100330 / Delta H) (Methanobacterium thermoautotrophicum): dapB, 4-hydroxy-tetrahydrodipicolinate reductase (O26891; by sequence model)
- Methylocella silvestris (strain DSM 15510 / CIP 108128 / LMG 27833 / NCIMB 13906 / BL2): dapB, 4-hydroxy-tetrahydrodipicolinate reductase (B8EIQ3; by sequence model)
- Methylococcus capsulatus (strain ATCC 33009 / NCIMB 11132 / Bath): dapB, 4-hydroxy-tetrahydrodipicolinate reductase (Q607A7; by sequence model)
- Moorella thermoacetica (strain ATCC 39073 / JCM 9320): dapB, 4-hydroxy-tetrahydrodipicolinate reductase (Q2RJL2; by sequence model)
- Mycobacterium bovis (strain ATCC BAA-935 / AF2122/97): dapB, 4-hydroxy-tetrahydrodipicolinate reductase (Q7TXX0; by sequence model)
- Mycobacterium bovis (strain BCG / Pasteur 1173P2): dapB, 4-hydroxy-tetrahydrodipicolinate reductase (A1KMB5; by sequence model)
- Mycobacterium bovis (strain BCG / Tokyo 172 / ATCC 35737 / TMC 1019): dapB, 4-hydroxy-tetrahydrodipicolinate reductase (C1AFN6; by sequence model)
- Mycobacterium marinum (strain ATCC BAA-535 / M): dapB, 4-hydroxy-tetrahydrodipicolinate reductase (B2HKW6; by sequence model)
- Mycobacterium sp. (strain JLS): dapB, 4-hydroxy-tetrahydrodipicolinate reductase (A3PYA0; by sequence model)
- Mycobacterium sp. (strain KMS): dapB, 4-hydroxy-tetrahydrodipicolinate reductase (A1UEU3; by sequence model)
- Mycobacterium sp. (strain MCS): dapB, 4-hydroxy-tetrahydrodipicolinate reductase (Q1BA69; by sequence model)
- Mycobacterium tuberculosis (strain ATCC 25177 / H37Ra): dapB, 4-hydroxy-tetrahydrodipicolinate reductase (A5U6C6; by sequence model)
- Mycobacterium tuberculosis (strain ATCC 25618 / H37Rv): dapB, 4-hydroxy-tetrahydrodipicolinate reductase (P9WP23; by sequence model)
- Mycobacterium tuberculosis (strain CDC 1551 / Oshkosh): dapB, 4-hydroxy-tetrahydrodipicolinate reductase (P9WP22; by sequence model)
- Mycobacterium ulcerans (strain Agy99): dapB, 4-hydroxy-tetrahydrodipicolinate reductase (A0PQF8; by sequence model)
- Mycolicibacterium gilvum (strain PYR-GCK) (Mycobacterium gilvum (strain PYR-GCK)): dapB, 4-hydroxy-tetrahydrodipicolinate reductase (A4TCI6; by sequence model)
- Mycolicibacterium paratuberculosis (strain ATCC BAA-968 / K-10) (Mycobacterium paratuberculosis): dapB, 4-hydroxy-tetrahydrodipicolinate reductase (Q73VY3; by sequence model)
- Mycolicibacterium smegmatis (strain ATCC 700084 / mc(2)155) (Mycobacterium smegmatis): dapB, 4-hydroxy-tetrahydrodipicolinate reductase (A0QVR3; by sequence model)
- Mycolicibacterium vanbaalenii (strain DSM 7251 / JCM 13017 / BCRC 16820 / KCTC 9966 / NRRL B-24157 / PYR-1) (Mycobacterium vanbaalenii): dapB, 4-hydroxy-tetrahydrodipicolinate reductase (A1T7N8; by sequence model)
- Myxococcus xanthus (strain DK1622): dapB, 4-hydroxy-tetrahydrodipicolinate reductase (Q1CZV9; by sequence model)
- Natronomonas pharaonis (strain ATCC 35678 / DSM 2160 / CIP 103997 / JCM 8858 / NBRC 14720 / NCIMB 2260 / Gabara) (Halobacterium pharaonis): dapB, 4-hydroxy-tetrahydrodipicolinate reductase (Q3ISP9; by sequence model)
- Neisseria gonorrhoeae (strain ATCC 700825 / FA 1090): dapB, 4-hydroxy-tetrahydrodipicolinate reductase (Q5F5Y7; by sequence model)
- Neisseria gonorrhoeae (strain NCCP11945): dapB, 4-hydroxy-tetrahydrodipicolinate reductase (B4RR35; by sequence model)
- Neisseria meningitidis serogroup A / serotype 4A (strain DSM 15465 / Z2491): dapB, 4-hydroxy-tetrahydrodipicolinate reductase (Q9JX48; by sequence model)
- Neisseria meningitidis serogroup B (strain ATCC BAA-335 / MC58): dapB, 4-hydroxy-tetrahydrodipicolinate reductase (Q9K1F1; by sequence model)
- Neisseria meningitidis serogroup C (strain 053442): dapB, 4-hydroxy-tetrahydrodipicolinate reductase (A9M3H7; by sequence model)
- Neisseria meningitidis serogroup C / serotype 2a (strain ATCC 700532 / DSM 15464 / FAM18): dapB, 4-hydroxy-tetrahydrodipicolinate reductase (A1KRN3; by sequence model)
- Nitratidesulfovibrio vulgaris (strain ATCC 29579 / DSM 644 / CCUG 34227 / NCIMB 8303 / VKM B-1760 / Hildenborough) (Desulfovibrio vulgaris): dapB, 4-hydroxy-tetrahydrodipicolinate reductase (Q72BM6; by sequence model)
- Nitratidesulfovibrio vulgaris (strain DP4) (Desulfovibrio vulgaris): dapB, 4-hydroxy-tetrahydrodipicolinate reductase (A1VDM6; by sequence model)
- Nitratidesulfovibrio vulgaris (strain DSM 19637 / Miyazaki F) (Desulfovibrio vulgaris): dapB, 4-hydroxy-tetrahydrodipicolinate reductase (B8DJT5; by sequence model)
- Nitratiruptor sp. (strain SB155-2): dapB, 4-hydroxy-tetrahydrodipicolinate reductase (A6Q596; by sequence model)
- Nitrobacter winogradskyi (strain ATCC 25391 / DSM 10237 / CIP 104748 / NCIMB 11846 / Nb-255): dapB, 4-hydroxy-tetrahydrodipicolinate reductase (Q3SW72; by sequence model)
- Nitrosococcus oceani (strain ATCC 19707 / BCRC 17464 / JCM 30415 / NCIMB 11848 / C-107): dapB, 4-hydroxy-tetrahydrodipicolinate reductase (Q3J7E0; by sequence model)
- Nitrosomonas europaea (strain ATCC 19718 / CIP 103999 / KCTC 2705 / NBRC 14298): dapB, 4-hydroxy-tetrahydrodipicolinate reductase (Q82WP9; by sequence model)
- Nitrosomonas eutropha (strain DSM 101675 / C91 / Nm57): dapB, 4-hydroxy-tetrahydrodipicolinate reductase (Q0AER1; by sequence model)
- Nitrosospira multiformis (strain ATCC 25196 / NCIMB 11849 / C 71): dapB, 4-hydroxy-tetrahydrodipicolinate reductase (Q2YBT6; by sequence model)
- Nocardia farcinica (strain IFM 10152): dapB, 4-hydroxy-tetrahydrodipicolinate reductase (Q5YSW2; by sequence model)
- Nostoc punctiforme (strain ATCC 29133 / PCC 73102): dapB, 4-hydroxy-tetrahydrodipicolinate reductase (B2J0A9; by sequence model)
- Nostoc sp. (strain PCC 7120 / SAG 25.82 / UTEX 2576): dapB, 4-hydroxy-tetrahydrodipicolinate reductase (Q8YU19; by sequence model)
- Oceanobacillus iheyensis (strain DSM 14371 / CIP 107618 / JCM 11309 / KCTC 3954 / HTE831): dapB, 4-hydroxy-tetrahydrodipicolinate reductase (Q8EQD3; by sequence model)
- Oleidesulfovibrio alaskensis (strain ATCC BAA-1058 / DSM 17464 / G20) (Desulfovibrio alaskensis): dapB, 4-hydroxy-tetrahydrodipicolinate reductase (Q30ZK7; by sequence model)
- Oryza sativa subsp. japonica (Rice): DAPB2, Probable 4-hydroxy-tetrahydrodipicolinate reductase 2, chloroplastic (Q10P67); DAPB1, Probable 4-hydroxy-tetrahydrodipicolinate reductase 1, chloroplastic (Q67W29)
- Paraburkholderia phymatum (strain DSM 17167 / CIP 108236 / LMG 21445 / STM815) (Burkholderia phymatum): dapB, 4-hydroxy-tetrahydrodipicolinate reductase (B2JGX9; by sequence model)
- Parasynechococcus marenigrum (strain WH8102): dapB, 4-hydroxy-tetrahydrodipicolinate reductase (Q7U807; by sequence model)
- Parvibaculum lavamentivorans (strain DS-1 / DSM 13023 / NCIMB 13966): dapB, 4-hydroxy-tetrahydrodipicolinate reductase (A7HZ36; by sequence model)
- Pasteurella multocida (strain Pm70): dapB, 4-hydroxy-tetrahydrodipicolinate reductase (P57867; by sequence model)
- Pectobacterium atrosepticum (strain SCRI 1043 / ATCC BAA-672) (Erwinia carotovora subsp. atroseptica): dapB, 4-hydroxy-tetrahydrodipicolinate reductase (Q6D0C7; by sequence model)
- Pectobacterium carotovorum subsp. carotovorum (strain PC1): dapB, 4-hydroxy-tetrahydrodipicolinate reductase (C6DF00; by sequence model)
- Pelagibacter ubique (strain HTCC1062): dapB, 4-hydroxy-tetrahydrodipicolinate reductase (Q4FNQ1; by sequence model)
- Pelobacter propionicus (strain DSM 2379 / NBRC 103807 / OttBd1): dapB, 4-hydroxy-tetrahydrodipicolinate reductase (A1ATI7; by sequence model)
- Pelodictyon phaeoclathratiforme (strain DSM 5477 / BU-1): dapB, 4-hydroxy-tetrahydrodipicolinate reductase (B4SEU9; by sequence model)
- Photobacterium profundum (strain SS9): dapB, 4-hydroxy-tetrahydrodipicolinate reductase (Q6LUK7; by sequence model)
- Photorhabdus laumondii subsp. laumondii (strain DSM 15139 / CIP 105565 / TT01) (Photorhabdus luminescens subsp. laumondii): dapB, 4-hydroxy-tetrahydrodipicolinate reductase (Q7N8W3; by sequence model)
- Picosynechococcus sp. (strain ATCC 27264 / PCC 7002 / PR-6) (Agmenellum quadruplicatum): dapB, 4-hydroxy-tetrahydrodipicolinate reductase (B1XIL4; by sequence model)
- Polynucleobacter necessarius subsp. necessarius (strain STIR1): dapB, 4-hydroxy-tetrahydrodipicolinate reductase (B1XT71; by sequence model)
- Prochlorococcus marinus (strain MIT 9313): dapB, 4-hydroxy-tetrahydrodipicolinate reductase (Q7V7D4; by sequence model)
- Prochlorococcus marinus (strain NATL2A): dapB, 4-hydroxy-tetrahydrodipicolinate reductase (Q46KV7; by sequence model)
- Prochlorococcus marinus (strain SARG / CCMP1375 / SS120): dapB, 4-hydroxy-tetrahydrodipicolinate reductase (Q7VC38; by sequence model)
- Prochlorococcus marinus subsp. pastoris (strain CCMP1986 / NIES-2087 / MED4): dapB, 4-hydroxy-tetrahydrodipicolinate reductase (Q7V1N1; by sequence model)
- Proteus mirabilis (strain HI4320): dapB, 4-hydroxy-tetrahydrodipicolinate reductase (B4F2T9; by sequence model)
- Pseudoalteromonas atlantica (strain T6c / ATCC BAA-1087): dapB, 4-hydroxy-tetrahydrodipicolinate reductase (Q15TQ4; by sequence model)
- Pseudoalteromonas translucida (strain TAC 125): dapB, 4-hydroxy-tetrahydrodipicolinate reductase (Q3IKQ7; by sequence model)
- Pseudomonas aeruginosa (strain ATCC 15692 / DSM 22644 / CIP 104116 / JCM 14847 / LMG 12228 / 1C / PRS 101 / PAO1): dapB, 4-hydroxy-tetrahydrodipicolinate reductase (P38103; by sequence model)
- Pseudomonas aeruginosa (strain LESB58): dapB, 4-hydroxy-tetrahydrodipicolinate reductase (B7V1H1; by sequence model)
